Organism: Escherichia coli K-12 MG1655
Source: RegulonDB 14.5
Location: 152829-156201, reverse strand
Promoter sequences: the transcription start is the capital letter

Genes in order:
1. yadV (b0140): putative fimbrial chaperone YadV
2. htrE (b0139): putative fimbrial usher protein HtrE

Transcription units:
- yadV, htrE, from promoter yadVp1 (sigma70), start -34 from yadV, sequence ttcaccagttaaattgattgaatgaatatacagggaataataatttctattttatattatTccctgttttaattaactcta; activated by IHF. Strong evidence, PMID 8102362.
- yadV, htrE, from promoter yadVp2 (sigma38), start -23 from yadV, sequence aattgattgaatgaatatacagggaataataatttctattttatattattccctgttttaAttaactctatcagggatggt; activated by IHF. Strong evidence, PMID 8102362.
- yadV, htrE, from promoter yadVp3 (sigma70), start -13 from yadV, sequence atgaatatacagggaataataatttctattttatattattccctgttttaattaactctaTcagggatggtttatgttttt; activated by IHF. Strong evidence, PMID 8102362.

Operon: yadV-htrE
